Trimethaphan
Canis lupus familiaris, Comparative Toxicogenomics Database, MeSH D014294

Trimethaphan results in increased expression of protein:
- GOT1, GPT (PMID 6848019)

Effects on cell and tissue processes:
- Trimethaphan results in decreased regulation of blood pressure, in Arteries (PMID 15236040)
